hydroxylamine + NH4(+) = hydrazine + H2O + H(+)
Rhea reaction RHEA:11928

Left side:
- hydroxylamine: CHEBI:15429; formula H3NO, charge 0; SMILES NO
- NH4(+) [ammonium]: CHEBI:28938; formula H4N, charge 1; SMILES [NH4+]
Right side:
- hydrazine: CHEBI:15571; formula H4N2, charge 0; SMILES NN
- H2O [water]: CHEBI:15377; formula H2O, charge 0; SMILES O
- H(+) [hydron]: CHEBI:15378; formula H, charge 1; SMILES [H+]
Reaction SMILES (left to right): NO.[H][N+]([H])([H])[H]>>NN.[H]O[H].[H+]
Status: approved, chemically balanced.
Cross-references: MetaCyc RXN-3461

Literature: PMID:19558586, PMID:16598256
